Curated chemical-gene interactions, Comparative Toxicogenomics Database
Organism: organism not stated

Interactions in context:
- the compound promotes the reaction [[Fe(III)-EDTA co-treated with NADP co-treated with POR protein] results in increased reduction of sodium chromate(VI)] (PMID 7741258)

Compound: HEPES (MeSH D006531)
